Pathway figure: Elementary Flux Modes Analysis of Functional Domain Networks Allows a Better Metabolic Pathway Interpretation
Paper: Elementary Flux Modes Analysis of Functional Domain Networks Allows a Better Metabolic Pathway Interpretation. Sabine Pérès, et al. PLoS One. 2013;8(10):e76143. PMC3812217, Figure 3

Caption: The rectangular nodes represent the enzymes' domains and the oval nodes represent the metabolites. The external nodes are surrounded in a blue compartment. The symbol represents the catalytic activities on the reactions. The functional domains network contains the PDH (R1–R7), the citrate synthase (R8), the aconitase (R9), the isocitrate dehydrogenase (R10), the α–ketoglutarate dehydrogenase (R11–R14, R5–R7), the succinyl-CoA synthetase (R15), the succinate dehydrogenase (R16), the fumarase (R17), the malate dehydrogenase (R18), the malic enzyme (R19), the pyruvate carboxylase (R20), the input of Acetyl-CoA from AcetylP (R21), the input of pyruvate from the glycolysis (R22), the binding of ATP/ADP with SucC1 (R23–R24), the binding of CoA with SucD1 (R25), the binding of FAD/FADH2 with SdhA1 (R26–R27), the binding of NAD+/NADH with Mdh1 (R28–R29), the binding of NAD+/NADH with ywkA2 (R30–R31), the binding of ATP/ADP with pyc2 (R32–R33).
